The synaptic signaling network
Presynaptic UNC-31 (CAPS) Is Required to Activate the Gαs Pathway of the Caenorhabditis elegans Synaptic Signaling Network. Nicole K. Charlie, et al. Genetics. 2006 Feb;172(2):943-961. PMC1456257, Figure 1

Model of the synaptic signaling network. Solid lines indicate that direct interactions are known or likely, while dashed lines and/or large gaps between line endpoints and downstream effectors indicate predicted interactions or predicted missing components. Proteins that promote locomotion and/or neurotransmitter release are shown in green, while proteins that inhibit locomotion and/or neurotransmitter release are shown in red. This study addresses the relationship between the dense-core vesicle priming protein UNC-31 (CAPS) and the synaptic signaling network. See the text and the following references for details: ; ; ; ; ; ; ; , ); ; , ); ; ; ; ; ; ; and .

Text mining of the figure suggests these Caenorhabditis elegans genes: goa-1, egl-10, gpb-2, unc-43, dgk-1, unc-13, egl-8, eat-16, egl-30, ric-8, unc-31, acy-1, gsa-1, kin-1
